Pathway figure: Biosynthetic pathway leading to arabinan formation in M
Paper: Biosynthesis of mycobacterial arabinogalactan: identification of a novel α(1→3) arabinofuranosyltransferase. Helen L Birch, et al. Mol Microbiol. 2008 Sep;69(5):1191-1206. PMC2610374, F1

Caption: Biosynthetic pathway leading to arabinan formation in M. tuberculosis AG.
